EC 3.4.21.88: repressor LexA

Reaction catalysed:
- Hydrolysis of Ala-|-Gly bond in repressor LexA
Comments:
- In the presence of single-stranded DNA, the RecA protein interacts with LexA causing an autocatalytic cleavage which disrupts the DNA-binding part of LexA, leading to derepression of the SOS regulon and eventually DNA repair.
- The activity was previously attributed to the RecA protein (formerly EC 3.4.99.37).
- Belongs to peptidase family S24.
Class: Hydrolases (EC 3.-.-.-) > Acting on peptide bonds (peptidases) (EC 3.4.-.-) > Serine endopeptidases (EC 3.4.21.-)

Swiss-Prot proteins (459 in 452 organisms):
- Acetivibrio thermocellus (strain ATCC 27405 / DSM 1237 / JCM 9322 / NBRC 103400 / NCIMB 10682 / NRRL B-4536 / VPI 7372) (Clostridium thermocellum): lexA (A3DDH9)
- Acidiphilium cryptum (strain JF-5): lexA (A5G2J1)
- Acidithiobacillus ferrooxidans (strain ATCC 23270 / DSM 14882 / CIP 104768 / NCIMB 8455) (Ferrobacillus ferrooxidans (strain ATCC 23270)): lexA (B7JBX0)
- Acidithiobacillus ferrooxidans (strain ATCC 53993 / BNL-5-31) (Leptospirillum ferrooxidans (ATCC 53993)): lexA (B5EJ91)
- Acidothermus cellulolyticus (strain ATCC 43068 / DSM 8971 / 11B): lexA (A0LUZ1)
- Acidovorax ebreus (strain TPSY) (Diaphorobacter sp. (strain TPSY)): lexA (B9MI78)
- Acidovorax sp. (strain JS42): lexA (A1W897)
- Actinobacillus pleuropneumoniae serotype 3 (strain JL03): lexA (B0BQ48)
- Actinobacillus pleuropneumoniae serotype 5b (strain L20): lexA (A3N1B4)
- Actinobacillus pleuropneumoniae serotype 7 (strain AP76): lexA (B3GXZ4)
- Actinobacillus succinogenes (strain ATCC 55618 / DSM 22257 / CCUG 43843 / 130Z): lexA (A6VMQ0)
- Aeromonas hydrophila subsp. hydrophila (strain ATCC 7966 / DSM 30187 / BCRC 13018 / CCUG 14551 / JCM 1027 / KCTC 2358 / NCIMB 9240 / NCTC 8049): lexA (Q44069)
- Aeromonas salmonicida (strain A449): lexA (A4STB3)
- Afipia carboxidovorans (strain ATCC 49405 / DSM 1227 / KCTC 32145 / OM5) (Oligotropha carboxidovorans): lexA (B6JG34)
- Agrobacterium fabrum (strain C58 / ATCC 33970) (Agrobacterium tumefaciens (strain C58)): lexA (Q8UFK2)
- Agrobacterium tumefaciens: lexA (P61605)
- Albidiferax ferrireducens (strain ATCC BAA-621 / DSM 15236 / T118) (Rhodoferax ferrireducens): lexA (Q21U48)
- Alcanivorax borkumensis (strain ATCC 700651 / DSM 11573 / NCIMB 13689 / SK2): lexA (Q0VQU1)
- Aliivibrio fischeri (strain ATCC 700601 / ES114) (Vibrio fischeri): lexA (Q5E209)
- Aliivibrio fischeri (strain MJ11) (Vibrio fischeri): lexA (B5FCB2)
- Aliivibrio salmonicida (strain LFI1238) (Vibrio salmonicida (strain LFI1238)): lexA (B6ENU0)
- Alkalilimnicola ehrlichii (strain ATCC BAA-1101 / DSM 17681 / MLHE-1): lexA (Q0A9N9)
- Alkaliphilus metalliredigens (strain QYMF): lexA (A6TR70)
- Alkaliphilus oremlandii (strain OhILAs) (Clostridium oremlandii (strain OhILAs)): lexA (A8MFC9)
- Alteromonas mediterranea (strain DSM 17117 / CIP 110805 / LMG 28347 / Deep ecotype): lexA (B4S1W7)
- Anaeromyxobacter dehalogenans (strain 2CP-C): lexA (Q2IIJ0)
- Anaeromyxobacter dehalogenans (strain ATCC BAA-258 / DSM 21875 / 2CP-1): lexA (B8JA57)
- Anaeromyxobacter sp. (strain Fw109-5): lexA (A7HC61)
- Anaeromyxobacter sp. (strain K): lexA (B4UCX8)
- Aromatoleum aromaticum (strain DSM 19018 / LMG 30748 / EbN1) (Azoarcus sp. (strain EbN1)): lexA (Q5P4A1)
- Arthrobacter sp. (strain FB24): lexA (A0JUZ2)
- Azoarcus olearius: lexA (A1K776)
- Azorhizobium caulinodans (strain ATCC 43989 / DSM 5975 / JCM 20966 / LMG 6465 / NBRC 14845 / NCIMB 13405 / ORS 571): lexA (A8I825)
- Azotobacter vinelandii (strain DJ / ATCC BAA-1303): lexA (C1DQZ4)
- Bacillus anthracis: lexA (Q81Y06)
- Bacillus cereus (strain AH820): lexA (B7JIC6)
- Bacillus cereus (strain ATCC 10987 / NRS 248): lexA (P61606)
- Bacillus cereus (strain ATCC 14579 / DSM 31 / CCUG 7414 / JCM 2152 / NBRC 15305 / NCIMB 9373 / NCTC 2599 / NRRL B-3711): lexA (Q81A92)
- Bacillus cereus (strain Q1): lexA (B9IUL2)
- Bacillus cereus (strain ZK / E33L): lexA (Q637D7)
- Bacillus cytotoxicus (strain DSM 22905 / CIP 110041 / 391-98 / NVH 391-98): lexA (A7GR32)
- Bacillus licheniformis (strain ATCC 14580 / DSM 13 / JCM 2505 / CCUG 7422 / NBRC 12200 / NCIMB 9375 / NCTC 10341 / NRRL NRS-1264 / Gibson 46): lexA (Q65J42)
- Bacillus mycoides (strain KBAB4) (Bacillus weihenstephanensis): lexA (A9VPX5)
- Bacillus pumilus (strain SAFR-032): lexA (A8FDP7)
- Bacillus subtilis (strain 168): lexA (P31080)
- Bacillus thuringiensis (strain Al Hakam): lexA (A0RH75)
- Bacillus thuringiensis subsp. konkukian (strain 97-27): lexA (Q6HFB0)
- Bacillus velezensis (strain DSM 23117 / BGSC 10A6 / LMG 26770 / FZB42) (Bacillus amyloliquefaciens subsp. plantarum): lexA (A7Z552)
- Bartonella henselae (strain ATCC 49882 / DSM 28221 / CCUG 30454 / Houston 1) (Rochalimaea henselae): lexA (Q6G5D9)
- Bartonella quintana (strain Toulouse) (Rochalimaea quintana): lexA (Q6FZU5)
- Beijerinckia indica subsp. indica (strain ATCC 9039 / DSM 1715 / NCIMB 8712): lexA (B2IKM0)
- Bifidobacterium adolescentis (strain ATCC 15703 / DSM 20083 / NCTC 11814 / E194a): lexA (A1A2G3)
- Bifidobacterium longum (strain DJO10A): lexA (B3DQB4)
- Bifidobacterium longum (strain NCC 2705): lexA (Q8G4R6)
- Bifidobacterium longum subsp. infantis (strain ATCC 15697 / DSM 20088 / JCM 1222 / NCTC 11817 / S12): lexA (B7GQ64)
- Bordetella avium (strain 197N): lexA (Q2L247)
- Bordetella bronchiseptica (strain ATCC BAA-588 / NCTC 13252 / RB50) (Alcaligenes bronchisepticus): lexA (Q7WCK0)
- Bordetella parapertussis (strain 12822 / ATCC BAA-587 / NCTC 13253): lexA (Q7W0T5)
- Bordetella pertussis (strain Tohama I / ATCC BAA-589 / NCTC 13251): lexA (Q7VRY0)
- Bordetella petrii (strain ATCC BAA-461 / DSM 12804 / CCUG 43448 / CIP 107267 / Se-1111R): lexA (A9IR25)
- Bradyrhizobium diazoefficiens (strain JCM 10833 / BCRC 13528 / IAM 13628 / NBRC 14792 / USDA 110): lexA (Q89KS7)
- Bradyrhizobium sp. (strain BTAi1 / ATCC BAA-1182): lexA (A5EK34)
- Bradyrhizobium sp. (strain ORS 278): lexA (A4YVE6)
- Brevibacillus brevis (strain 47 / JCM 6285 / NBRC 100599): lexA (C0ZES6)
- Brucella abortus (strain 2308): lexA (Q2YRR1)
- Brucella abortus (strain S19): lexA (B2S5Z4)
- Brucella abortus biovar 1 (strain 9-941): lexA (Q57CZ5)
- Brucella anthropi (strain ATCC 49188 / DSM 6882 / CCUG 24695 / JCM 21032 / LMG 3331 / NBRC 15819 / NCTC 12168 / Alc 37) (Ochrobactrum anthropi): lexA (A6X0K7)
- Brucella canis (strain ATCC 23365 / NCTC 10854 / RM-666): lexA (A9M5F7)
- Brucella melitensis biotype 1 (strain ATCC 23456 / CCUG 17765 / NCTC 10094 / 16M): lexA (Q8YHG1)
- Brucella melitensis biotype 2 (strain ATCC 23457): lexA (C0RJB4)
- Brucella ovis (strain ATCC 25840 / 63/290 / NCTC 10512): lexA (A5VQR8)
- Brucella suis (strain ATCC 23445 / NCTC 10510): lexA (B0CGU2)
- Brucella suis biovar 1 (strain 1330): lexA (Q8G0F1)
- Burkholderia ambifaria (strain ATCC BAA-244 / DSM 16087 / CCUG 44356 / LMG 19182 / AMMD) (Burkholderia cepacia (strain AMMD)): lexA (Q0BFL9)
- Burkholderia ambifaria (strain MC40-6): lexA (B1YPM6)
- Burkholderia cenocepacia (strain ATCC BAA-245 / DSM 16553 / LMG 16656 / NCTC 13227 / J2315 / CF5610) (Burkholderia cepacia (strain J2315)): lexA (B4E8S4)
- Burkholderia cenocepacia (strain HI2424): lexA (A0K775)
- Burkholderia lata (strain ATCC 17760 / DSM 23089 / LMG 22485 / NCIMB 9086 / R18194 / 383): lexA (Q39GT3)
- Burkholderia mallei (strain ATCC 23344): lexA (Q62K79)
- Burkholderia mallei (strain NCTC 10229): lexA (A2S339)
- Burkholderia mallei (strain NCTC 10247): lexA (A3MJD2)
- Burkholderia mallei (strain SAVP1): lexA (A1V472)
- Burkholderia multivorans (strain ATCC 17616 / 249): lexA (A9AIX7)
- Burkholderia orbicola (strain AU 1054): lexA (Q1BWH8)
- Burkholderia orbicola (strain MC0-3): lexA (B1K0Z6)
- Burkholderia pseudomallei (strain 1106a): lexA (A3NUV3)
- Burkholderia pseudomallei (strain 1710b): lexA (Q3JSP6)
- Burkholderia pseudomallei (strain 668): lexA (A3N959)
- Burkholderia pseudomallei (strain K96243): lexA (Q63TX7)
- Burkholderia thailandensis (strain ATCC 700388 / DSM 13276 / CCUG 48851 / CIP 106301 / E264): lexA (Q2SVP7)
- Burkholderia vietnamiensis (strain G4 / LMG 22486) (Burkholderia cepacia (strain R1808)): lexA (A4JE56)
- Caldicellulosiruptor saccharolyticus (strain ATCC 43494 / DSM 8903 / Tp8T 6331): lexA (A4XL42)
- Carboxydothermus hydrogenoformans (strain ATCC BAA-161 / DSM 6008 / Z-2901): lexA (Q3ACC4)
- Caulobacter sp. (strain K31): lexA (B0SYZ8)
- Caulobacter vibrioides (strain ATCC 19089 / CIP 103742 / CB 15) (Caulobacter crescentus): lexA (Q9A724)
- Cellvibrio japonicus (strain Ueda107) (Pseudomonas fluorescens subsp. cellulosa): lexA (B3PEX1)
- Cereibacter sphaeroides (strain ATCC 17023 / DSM 158 / JCM 6121 / CCUG 31486 / LMG 2827 / NBRC 12203 / NCIMB 8253 / ATH 2.4.1.) (Rhodobacter sphaeroides): lexA (Q9ZFA4)
- Cereibacter sphaeroides (strain ATCC 17025 / ATH 2.4.3) (Rhodobacter sphaeroides): lexA (A4WX64)
- Cereibacter sphaeroides (strain ATCC 17029 / ATH 2.4.9) (Rhodobacter sphaeroides): lexA (A3PHK4)
- Chelativorans sp. (strain BNC1): lexA (Q11HT8)
- Chromohalobacter israelensis (strain ATCC BAA-138 / DSM 3043 / CIP 106854 / NCIMB 13768 / 1H11) (Chromohalobacter salexigens): lexA (Q1QVT7)
- Citrifermentans bemidjiense (strain ATCC BAA-1014 / DSM 16622 / JCM 12645 / Bem) (Geobacter bemidjiensis): lexA (B5EA68)
- Citrobacter koseri (strain ATCC BAA-895 / CDC 4225-83 / SGSC4696): lexA (A8AN85)
- Clavibacter michiganensis subsp. michiganensis (strain NCPPB 382): lexA (A5CSL0)
- Clavibacter sepedonicus (Clavibacter michiganensis subsp. sepedonicus): lexA (B0RHB3)
- Clostridioides difficile (strain 630) (Peptoclostridium difficile): lexA (Q187P1)
- Clostridium acetobutylicum (strain ATCC 824 / DSM 792 / JCM 1419 / IAM 19013 / LMG 5710 / NBRC 13948 / NRRL B-527 / VKM B-1787 / 2291 / W): lexA (Q97I23)
- Clostridium botulinum (strain 657 / Type Ba4): lexA (C3KX30)
- Clostridium botulinum (strain ATCC 19397 / Type A): lexA (A7FUK4)
- Clostridium botulinum (strain Hall / ATCC 3502 / NCTC 13319 / Type A): lexA (A5I2R7)
- Clostridium botulinum (strain Kyoto / Type A2): lexA (C1FNT4)
- Clostridium botulinum (strain Langeland / NCTC 10281 / Type F): lexA (A7GE39)
- Clostridium botulinum (strain Loch Maree / Type A3): lexA (B1KS97)
- Clostridium botulinum (strain Okra / Type B1): lexA (B1IM63)
- Clostridium kluyveri (strain ATCC 8527 / DSM 555 / NBRC 12016 / NCIMB 10680 / K1): lexA (A5N8J0)
- Clostridium kluyveri (strain NBRC 12016): lexA (B9E1Z5)
- Clostridium novyi (strain NT): lexA (A0Q0N2)
- Clostridium perfringens (strain 13 / Type A): lexA (Q8XL81)
- Clostridium perfringens (strain ATCC 13124 / DSM 756 / JCM 1290 / NCIMB 6125 / NCTC 8237 / Type A): lexA (Q0TRD0)
- Clostridium perfringens (strain SM101 / Type A): lexA (Q0STQ8)
- Clostridium tetani (strain Massachusetts / E88): lexA (Q895H6)
- Colwellia psychrerythraea (strain 34H / ATCC BAA-681) (Vibrio psychroerythus): lexA (Q48AA9)
- Corynebacterium diphtheriae (strain ATCC 700971 / NCTC 13129 / Biotype gravis): lexA (P61607)
- Corynebacterium efficiens (strain DSM 44549 / YS-314 / AJ 12310 / JCM 11189 / NBRC 100395): lexA (Q8FPF5)
- Corynebacterium glutamicum (strain ATCC 13032 / DSM 20300 / JCM 1318 / BCRC 11384 / CCUG 27702 / LMG 3730 / NBRC 12168 / NCIMB 10025 / NRRL B-2784 / 534): lexA (Q8NP86)
- Corynebacterium glutamicum (strain R): lexA (A4QET8)
- Corynebacterium jeikeium (strain K411): lexA (Q4JV87)
- Cronobacter sakazakii (strain ATCC BAA-894) (Enterobacter sakazakii): lexA (A7MPP3)
- Cupriavidus metallidurans (strain ATCC 43123 / DSM 2839 / NBRC 102507 / CH34) (Ralstonia metallidurans): lexA (Q1LLW6)
- Cupriavidus necator (Alcaligenes eutrophus) (Ralstonia eutropha): lexA (Q9AGM5)
- Cupriavidus necator (strain ATCC 17699 / DSM 428 / KCTC 22496 / NCIMB 10442 / H16 / Stanier 337) (Ralstonia eutropha): lexA (Q0K9E3)
- Cupriavidus pinatubonensis (strain JMP 134 / LMG 1197) (Cupriavidus necator (strain JMP 134)): lexA (Q46ZR1)
- Cupriavidus taiwanensis (strain DSM 17343 / BCRC 17206 / CCUG 44338 / CIP 107171 / LMG 19424 / R1) (Ralstonia taiwanensis (strain LMG 19424)): lexA (B3R2P9)
- Dechloromonas aromatica (strain RCB): lexA (Q47EP6)
- Deinococcus radiodurans (strain ATCC 13939 / DSM 20539 / JCM 16871 / CCUG 27074 / LMG 4051 / NBRC 15346 / NCIMB 9279 / VKM B-1422 / R1): lexA (O32506)
- Delftia acidovorans (strain DSM 14801 / SPH-1): lexA (A9BWH9)
- Desulfatibacillum aliphaticivorans: lexA (B8FIX5)
- Desulfitobacterium hafniense (strain DSM 10664 / DCB-2): lexA (B8FWD3)
- Desulfitobacterium hafniense (strain Y51): lexA (Q24X76)
- Desulforamulus reducens (strain ATCC BAA-1160 / DSM 100696 / MI-1) (Desulfotomaculum reducens): lexA (A4J5P4)
- Dinoroseobacter shibae (strain DSM 16493 / NCIMB 14021 / DFL 12): lexA (A8LMK0)
- Ectopseudomonas mendocina (strain ymp) (Pseudomonas mendocina): lexA (A4XSN5)
- Edwardsiella ictaluri (strain 93-146): lexA (C5B718)
- Enterobacter sp. (strain 638): lexA (A4W5F6)
- Enterococcus faecalis (strain ATCC 700802 / V583): lexA (Q834R0)
- Erwinia tasmaniensis (strain DSM 17950 / CFBP 7177 / CIP 109463 / NCPPB 4357 / Et1/99): lexA (B2VKA1)
- Erythrobacter litoralis (strain HTCC2594): lexA (Q2NA93)
- Escherichia coli (strain 55989 / EAEC): lexA (B7LAZ0)
- Escherichia coli (strain ATCC 8739 / DSM 1576 / NBRC 3972 / NCIMB 8545 / WDCM 00012 / Crooks): lexA (B1IUK9)
- Escherichia coli (strain K12 / DH10B): lexA (B1XC42)
- Escherichia coli (strain K12 / MC4100 / BW2952): lexA (C5A136)
- Escherichia coli (strain K12): lexA (P0A7C2)
- Escherichia coli (strain SE11): lexA (B6I5Q8)
- Escherichia coli (strain SMS-3-5 / SECEC): lexA (B1LPK8)
- Escherichia coli (strain UTI89 / UPEC): lexA (Q1R3P3)
- Escherichia coli O127:H6 (strain E2348/69 / EPEC): lexA (B7UPK4)
- Escherichia coli O139:H28 (strain E24377A / ETEC): lexA (A7ZUR5)
- Escherichia coli O157:H7: lexA (P0A7C4)
- Escherichia coli O157:H7 (strain EC4115 / EHEC): lexA (B5Z184)
- Escherichia coli O17:K52:H18 (strain UMN026 / ExPEC): lexA (B7NFY7)
- Escherichia coli O1:K1 / APEC: lexA (A1AIM0)
- Escherichia coli O45:K1 (strain S88 / ExPEC): lexA (B7MJ33)
- Escherichia coli O6:H1 (strain CFT073 / ATCC 700928 / UPEC): lexA (P0A7C3)
- Escherichia coli O6:K15:H31 (strain 536 / UPEC): lexA (Q0TA20)
- Escherichia coli O7:K1 (strain IAI39 / ExPEC): lexA (B7NSK5)
- Escherichia coli O8 (strain IAI1): lexA (B7M7V6)
- Escherichia coli O81 (strain ED1a): lexA (B7N2Q0)
- Escherichia coli O9:H4 (strain HS): lexA (A8A7E3)
- Escherichia fergusonii (strain ATCC 35469 / DSM 13698 / CCUG 18766 / IAM 14443 / JCM 21226 / LMG 7866 / NBRC 102419 / NCTC 12128 / CDC 0568-73): lexA (B7LL15)
- Exiguobacterium artemiae (strain DSM 17290 / CCUG 55495 / CIP 109462 / JCM 13490 / 255-15) (Exiguobacterium sibiricum): lexA (B1YE71)
- Exiguobacterium sp. (strain ATCC BAA-1283 / AT1b): lexA (C4L2T2)
- Fibrobacter succinogenes (strain ATCC 19169 / S85): lexA (P0DN68)
- Finegoldia magna (strain ATCC 29328 / DSM 20472 / WAL 2508) (Peptostreptococcus magnus): lexA (B0S1C5)
- Frankia alni (strain DSM 45986 / CECT 9034 / ACN14a): lexA (Q0RDY1)
- Frankia casuarinae (strain DSM 45818 / CECT 9043 / HFP020203 / CcI3): lexA (Q2J779)
- Geobacillus kaustophilus (strain HTA426): lexA (Q5L0C3)
- Geobacillus sp. (strain WCH70): lexA (C5D9K3)
- Geobacillus thermodenitrificans (strain NG80-2): lexA (A4IMK1)
- Geobacter metallireducens (strain ATCC 53774 / DSM 7210 / GS-15): lexA (Q39VQ1)
- Geobacter sp. (strain M21): lexA (C6DZY8)
- Geobacter sulfurreducens (strain ATCC 51573 / DSM 12127 / PCA): lexA1 (P61608), lexA2 (P61609)
- Geotalea uraniireducens (strain Rf4) (Geobacter uraniireducens): lexA (A5GAQ4)
- Gillisella ampelina (strain ATCC BAA-846 / DSM 112012 / S4) (Agrobacterium vitis): lexA (B9JX59)
- Glaesserella parasuis serovar 5 (strain SH0165) (Haemophilus parasuis): lexA (B8F317)
- Gluconacetobacter diazotrophicus (strain ATCC 49037 / DSM 5601 / CCUG 37298 / CIP 103539 / LMG 7603 / PAl5): lexA (A9HJ64)
- Gluconobacter oxydans (strain 621H) (Gluconobacter suboxydans): lexA (Q5FNN8)
- Granulibacter bethesdensis (strain ATCC BAA-1260 / CGDNIH1): lexA (Q0BTY8)
- Haemophilus ducreyi (strain 35000HP / ATCC 700724): lexA (Q7VNI6)
- Haemophilus influenzae (strain 86-028NP): lexA (Q4QME9)
- Haemophilus influenzae (strain ATCC 51907 / DSM 11121 / KW20 / Rd): lexA (P44858)
- Haemophilus influenzae (strain PittEE): lexA (A5UDX6)
- Haemophilus influenzae (strain PittGG): lexA (A5UHQ3)
- Hahella chejuensis (strain KCTC 2396): lexA (Q2SKC5)
- Halalkalibacterium halodurans (strain ATCC BAA-125 / DSM 18197 / FERM 7344 / JCM 9153 / C-125) (Bacillus halodurans): lexA (Q9KAD3)
- Halorhodospira halophila (strain DSM 244 / SL1) (Ectothiorhodospira halophila (strain DSM 244 / SL1)): lexA (A1WXU3)
- Herminiimonas arsenicoxydans: lexA (A4G713)
- Herpetosiphon aurantiacus (strain ATCC 23779 / DSM 785 / 114-95): lexA (A9B5H8)
- Histophilus somni (strain 129Pt) (Haemophilus somnus): lexA (Q0I2G7)
- Histophilus somni (strain 2336) (Haemophilus somnus): lexA (B0USF0)
- Hyphomonas neptunium (strain ATCC 15444): lexA (Q0C1A3)
- Idiomarina loihiensis (strain ATCC BAA-735 / DSM 15497 / L2-TR): lexA (Q5QUP5)
- Jannaschia sp. (strain CCS1): lexA (Q28R71)
- Janthinobacterium sp. (strain Marseille) (Minibacterium massiliensis): lexA (A6SXJ3)
- Klebsiella pneumoniae subsp. pneumoniae (strain ATCC 700721 / MGH 78578): lexA (A6TGV2)
- Klebsiella variicola (strain 342) (Klebsiella pneumoniae): lexA (B5XXY9)
- Koribacter versatilis (strain Ellin345): lexA (Q1IU64)
- Lacticaseibacillus casei (strain BL23) (Lactobacillus casei): lexA (B3WC17)
- Lacticaseibacillus paracasei (strain ATCC 334 / BCRC 17002 / CCUG 31169 / CIP 107868 / KCTC 3260 / NRRL B-441) (Lactobacillus paracasei): lexA (Q03B55)
- Lactiplantibacillus plantarum (strain ATCC BAA-793 / NCIMB 8826 / WCFS1) (Lactobacillus plantarum): lexA (Q88VI6)
- Lactobacillus acidophilus (strain ATCC 700396 / NCK56 / N2 / NCFM): lexA (Q5FJL4)
- Lactobacillus delbrueckii subsp. bulgaricus (strain ATCC 11842 / DSM 20081 / BCRC 10696 / JCM 1002 / NBRC 13953 / NCIMB 11778 / NCTC 12712 / WDCM 00102 / Lb 14): lexA (Q1G9M5)
- Lactobacillus delbrueckii subsp. bulgaricus (strain ATCC BAA-365 / Lb-18): lexA (Q049T1)
- Lactobacillus gasseri (strain ATCC 33323 / DSM 20243 / BCRC 14619 / CIP 102991 / JCM 1131 / KCTC 3163 / NCIMB 11718 / NCTC 13722 / AM63): lexA (Q044D8)
- Lactobacillus helveticus (strain DPC 4571): lexA (A8YVS7)
- Lactobacillus johnsonii (strain CNCM I-12250 / La1 / NCC 533): lexA (P61610)
- Latilactobacillus sakei subsp. sakei (strain 23K) (Lactobacillus sakei subsp. sakei): lexA (Q38W54)
- Leifsonia xyli subsp. xyli (strain CTCB07): lexA (Q6AE10)
- Leptospira biflexa serovar Patoc (strain Patoc 1 / ATCC 23582 / Paris): lexA (B0SPA2)
- Leptospira biflexa serovar Patoc (strain Patoc 1 / Ames): lexA (B0SFV4)
- Leptospira borgpetersenii serovar Hardjo-bovis (strain JB197): lexA (Q04RH1)
- Leptospira borgpetersenii serovar Hardjo-bovis (strain L550): lexA (Q053A1)
- Leptospira interrogans serogroup Icterohaemorrhagiae serovar Lai (strain 56601): lexA (Q8F663)
- Leptospira interrogans serogroup Icterohaemorrhagiae serovar copenhageni (strain Fiocruz L1-130): lexA (P61611)
- Leptothrix cholodnii (strain ATCC 51168 / LMG 8142 / SP-6) (Leptothrix discophora (strain SP-6)): lexA (B1Y250)
- Leuconostoc citreum (strain KM20): lexA (B1MZ70)
- Leuconostoc mesenteroides subsp. mesenteroides (strain ATCC 8293 / DSM 20343 / BCRC 11652 / CCM 1803 / JCM 6124 / NCDO 523 / NBRC 100496 / NCIMB 8023 / NCTC 12954 / NRRL B-1118 / 37Y): lexA (Q03WX0)
- Ligilactobacillus salivarius (strain UCC118) (Lactobacillus salivarius): lexA (Q1WUI6)
- Limosilactobacillus fermentum (strain NBRC 3956 / LMG 18251) (Lactobacillus fermentum): lexA (B2GBL2)
- Limosilactobacillus reuteri (strain DSM 20016) (Lactobacillus reuteri): lexA (A5VJB8)
- Limosilactobacillus reuteri subsp. reuteri (strain JCM 1112) (Lactobacillus reuteri): lexA (B2G6T4)
- Listeria innocua serovar 6a (strain ATCC BAA-680 / CLIP 11262): lexA (Q92C51)
- Listeria monocytogenes serotype 4a (strain HCC23): lexA (B8DG25)
- Listeria monocytogenes serotype 4b (strain CLIP80459): lexA (C1L2K9)
- Listeria monocytogenes serotype 4b (strain F2365): lexA (Q720B9)
- Listeria monocytogenes serovar 1/2a (strain ATCC BAA-679 / EGD-e): lexA (Q8Y7H7)
- Listeria welshimeri serovar 6b (strain ATCC 35897 / DSM 20650 / CCUG 15529 / CIP 8149 / NCTC 11857 / SLCC 5334 / V8): lexA (A0AIA3)
- Lysinibacillus sphaericus (strain C3-41): lexA (B1HRJ5)
- Magnetococcus marinus (strain ATCC BAA-1437 / JCM 17883 / MC-1): lexA (A0L9E2)
- Mannheimia succiniciproducens (strain KCTC 0769BP / MBEL55E): lexA (Q65UK9)
- Maricaulis maris (strain MCS10) (Caulobacter maris): lexA (Q0APU7)
- Marinobacter nauticus (strain ATCC 700491 / DSM 11845 / VT8) (Marinobacter aquaeolei): lexA (A1U269)
- Marinomonas sp. (strain MWYL1): lexA (A6VX60)
- Mesorhizobium japonicum (strain LMG 29417 / CECT 9101 / MAFF 303099) (Mesorhizobium loti (strain MAFF 303099)): lexA (Q98MD2)
- Methylibium petroleiphilum (strain ATCC BAA-1232 / LMG 22953 / PM1): lexA (A2SGY5)
- Methylobacterium nodulans (strain LMG 21967 / CNCM I-2342 / ORS 2060): lexA (B8IN87)
- Methylobacterium radiotolerans (strain ATCC 27329 / DSM 1819 / JCM 2831 / NBRC 15690 / NCIMB 10815 / 0-1): lexA (B1LUJ7)
- Methylobacterium sp. (strain 4-46): lexA (B0UGH4)
- Methylocella silvestris (strain DSM 15510 / CIP 108128 / LMG 27833 / NCIMB 13906 / BL2): lexA (B8EK86)
- Methylococcus capsulatus (strain ATCC 33009 / NCIMB 11132 / Bath): lexA (Q605V8)
- Moorella thermoacetica (strain ATCC 39073 / JCM 9320): lexA (Q2RJF5)
- Mycobacterium avium (strain 104): lexA (A0QIQ3)
- Mycobacterium bovis (strain ATCC BAA-935 / AF2122/97): lexA (Q7TY15)
- Mycobacterium bovis (strain BCG / Pasteur 1173P2): lexA (A1KM58)
- Mycobacterium bovis (strain BCG / Tokyo 172 / ATCC 35737 / TMC 1019): lexA (C1AFH9)
- Mycobacterium leprae (strain Br4923): lexA (B8ZQU5)
- Mycobacterium leprae (strain TN): lexA (Q49848)
- Mycobacterium marinum (strain ATCC BAA-535 / M): lexA (B2HLX8)
- Mycobacterium sp. (strain JLS): lexA (A3PYG6)
- Mycobacterium sp. (strain KMS): lexA (A1UF04)
- Mycobacterium sp. (strain MCS): lexA (Q1BA08)
- Mycobacterium tuberculosis (strain ATCC 25177 / H37Ra): lexA (A5U672)
- Mycobacterium tuberculosis (strain ATCC 25618 / H37Rv): lexA (P9WHR7)
- Mycobacterium tuberculosis (strain CDC 1551 / Oshkosh): lexA (P9WHR6)
- Mycobacterium ulcerans (strain Agy99): lexA (A0PT76)
- Mycobacteroides abscessus (strain ATCC 19977 / DSM 44196 / CCUG 20993 / CIP 104536 / JCM 13569 / NCTC 13031 / TMC 1543 / L948) (Mycobacterium abscessus): lexA (B1MCZ5)
- Mycolicibacterium gilvum (strain PYR-GCK) (Mycobacterium gilvum (strain PYR-GCK)): lexA (A4TCN9)
- Mycolicibacterium paratuberculosis (strain ATCC BAA-968 / K-10) (Mycobacterium paratuberculosis): lexA (P61612)
- Mycolicibacterium smegmatis (strain ATCC 700084 / mc(2)155) (Mycobacterium smegmatis): lexA (A0QVY5)
- Mycolicibacterium vanbaalenii (strain DSM 7251 / JCM 13017 / BCRC 16820 / KCTC 9966 / NRRL B-24157 / PYR-1) (Mycobacterium vanbaalenii): lexA (A1T7V4)
- Myxococcus xanthus (strain DK1622): lexA (Q1D406)
- Nitrobacter hamburgensis (strain DSM 10229 / NCIMB 13809 / X14): lexA (Q1QMK3)
- Nitrobacter winogradskyi (strain ATCC 25391 / DSM 10237 / CIP 104748 / NCIMB 11846 / Nb-255): lexA (Q3SRJ0)
- Nocardia farcinica (strain IFM 10152): lexA1 (Q5YP21), lexA2 (Q5YT43)
- Nocardioides sp. (strain ATCC BAA-499 / JS614): lexA (A1SND2)
- Novosphingobium aromaticivorans (strain ATCC 700278 / DSM 12444 / CCUG 56034 / CIP 105152 / NBRC 16084 / F199): lexA (Q2G6Q5)
- Oceanobacillus iheyensis (strain DSM 14371 / CIP 107618 / JCM 11309 / KCTC 3954 / HTE831): lexA (Q8EQM5)
- Oenococcus oeni (strain ATCC BAA-331 / PSU-1): lexA (Q04F93)
- Oleidesulfovibrio alaskensis (strain ATCC BAA-1058 / DSM 17464 / G20) (Desulfovibrio alaskensis): lexA (Q314F2)
- Opitutus terrae (strain DSM 11246 / JCM 15787 / PB90-1): lexA (B1ZZZ4)
- Paenarthrobacter aurescens (strain TC1): lexA (A1R556)
- Paraburkholderia phymatum (strain DSM 17167 / CIP 108236 / LMG 21445 / STM815) (Burkholderia phymatum): lexA (B2JK89)
- Paraburkholderia phytofirmans (strain DSM 17436 / LMG 22146 / PsJN) (Burkholderia phytofirmans): lexA (B2T3L9)
- Paraburkholderia xenovorans (strain LB400): lexA (Q13ZI7)
- Paracidovorax citrulli (strain AAC00-1) (Acidovorax citrulli): lexA (A1TQ93)
- Paracoccus denitrificans (strain Pd 1222): lexA (A1B3Z0)
- Parafrankia sp. (strain EAN1pec): lexA (A8L6K4)
- Paramagnetospirillum magneticum (strain ATCC 700264 / AMB-1) (Magnetospirillum magneticum): lexA (Q2W3A5)
- Parvibaculum lavamentivorans (strain DS-1 / DSM 13023 / NCIMB 13966): lexA (A7HY01)
- Pasteurella multocida (strain Pm70): lexA (P57917)
- Pectobacterium atrosepticum (strain SCRI 1043 / ATCC BAA-672) (Erwinia carotovora subsp. atroseptica): lexA (Q6D9I5)
- Pectobacterium carotovorum subsp. carotovorum (Erwinia carotovora subsp. carotovora): lexA (Q04596)
- Pectobacterium carotovorum subsp. carotovorum (strain PC1): lexA (C6DKD2)
- Pediococcus pentosaceus (strain ATCC 25745 / CCUG 21536 / LMG 10740 / 183-1w): lexA (Q03FU3)
- Pelagibacter ubique (strain HTCC1062): lexA (Q4FM55)
- Pelotomaculum thermopropionicum (strain DSM 13744 / JCM 10971 / SI): lexA (A5D2J8)
- Petrotoga mobilis (strain DSM 10674 / SJ95): lexA (A9BGA3)
- Phenylobacterium zucineum (strain HLK1): lexA (B4RBX6)
- Photobacterium profundum (strain SS9): lexA (Q6LVS1)
- Photorhabdus laumondii subsp. laumondii (strain DSM 15139 / CIP 105565 / TT01) (Photorhabdus luminescens subsp. laumondii): lexA (Q7MZB8)
- Polaromonas naphthalenivorans (strain CJ2): lexA (A1VNK0)
- Polaromonas sp. (strain JS666 / ATCC BAA-500): lexA (Q129C4)
- Proteus mirabilis (strain HI4320): lexA (B4EYR3)
- Providencia rettgeri: lexA (Q07267)
- Pseudarthrobacter chlorophenolicus (strain ATCC 700700 / DSM 12829 / CIP 107037 / JCM 12360 / KCTC 9906 / NCIMB 13794 / A6) (Arthrobacter chlorophenolicus): lexA (B8HG97)
- Pseudoalteromonas atlantica (strain T6c / ATCC BAA-1087): lexA (Q15MZ2)
- Pseudomonas aeruginosa (strain ATCC 15692 / DSM 22644 / CIP 104116 / JCM 14847 / LMG 12228 / 1C / PRS 101 / PAO1): lexA (P37452)
- Pseudomonas aeruginosa (strain LESB58): lexA (B7UYS3)
- Pseudomonas aeruginosa (strain UCBPP-PA14): lexA (Q02PH1)
- Pseudomonas chlororaphis (Pseudomonas aureofaciens): lexA (Q8KT78)
- Pseudomonas paraeruginosa (strain DSM 24068 / PA7) (Pseudomonas aeruginosa (strain PA7)): lexA (A6V389)
- Pseudomonas putida (Arthrobacter siderocapsulatus): lexA (P0A154)
- Pseudomonas putida (strain ATCC 47054 / DSM 6125 / CFBP 8728 / NCIMB 11950 / KT2440): lexA1 (P0A153), lexA2 (P59479)
- Pseudomonas syringae pv. tomato (strain ATCC BAA-871 / DC3000): lexA1 (Q87ZB9), lexA2 (Q881U0)
- Pseudothermotoga lettingae (strain ATCC BAA-301 / DSM 14385 / NBRC 107922 / TMO) (Thermotoga lettingae): lexA (A8F429)
- Psychromonas ingrahamii (strain DSM 17664 / CCUG 51855 / 37): lexA (A1SR67)
- Ralstonia nicotianae (strain ATCC BAA-1114 / GMI1000) (Ralstonia solanacearum): lexA (Q8XZU1)
- Ralstonia pickettii (strain 12J): lexA (B2UAG1)
- Rhizobium etli (strain ATCC 51251 / DSM 11541 / JCM 21823 / NBRC 15573 / CFN 42): lexA (Q2K8X2)
- Rhizobium etli (strain CIAT 652): lexA (B3PYQ7)
- Rhizobium johnstonii (strain DSM 114642 / LMG 32736 / 3841) (Rhizobium leguminosarum bv. viciae): lexA (Q1MH39)
- Rhizobium leguminosarum bv. trifolii (strain WSM2304): lexA (B5ZN98)
- Rhizobium meliloti (strain 1021) (Ensifer meliloti) (Sinorhizobium meliloti): lexA (Q92PW3)
- Rhizobium rhizogenes (strain K84 / ATCC BAA-868) (Agrobacterium radiobacter): lexA (B9JEY4)
- Rhizorhabdus wittichii (strain DSM 6014 / CCUG 31198 / JCM 15750 / NBRC 105917 / EY 4224 / RW1) (Sphingomonas wittichii): lexA (A5VB97)
- Rhodobacter capsulatus (Rhodopseudomonas capsulata): lexA (P61613)
- Rhodopseudomonas palustris (strain ATCC BAA-98 / CGA009): lexA (P61614)
- Rhodopseudomonas palustris (strain BisA53): lexA (Q07NH5)
- Rhodopseudomonas palustris (strain BisB18): lexA (Q215D1)
- Rhodopseudomonas palustris (strain BisB5): lexA (Q136C2)
- Rhodopseudomonas palustris (strain HaA2): lexA (Q2IW99)
- Rhodopseudomonas palustris (strain TIE-1): lexA (B3Q6P2)
- Rhodospirillum centenum (strain ATCC 51521 / SW): lexA (B6IST2)
- Rhodospirillum rubrum (strain ATCC 11170 / ATH 1.1.1 / DSM 467 / LMG 4362 / NCIMB 8255 / S1): lexA (Q2RT47)
- Roseiflexus sp. (strain RS-1): lexA (A5UQF5)
- Roseobacter denitrificans (strain ATCC 33942 / OCh 114) (Erythrobacter sp. (strain OCh 114)) (Roseobacter denitrificans): lexA (Q163X5)
- Ruegeria pomeroyi (strain ATCC 700808 / DSM 15171 / DSS-3) (Silicibacter pomeroyi): lexA (Q5LRH4)
- Ruegeria sp. (strain TM1040) (Silicibacter sp.): lexA (Q1GHJ8)
- Ruminiclostridium cellulolyticum (strain ATCC 35319 / DSM 5812 / JCM 6584 / H10) (Clostridium cellulolyticum): lexA (B8I2Q1)
- Saccharophagus degradans (strain 2-40 / ATCC 43961 / DSM 17024): lexA (Q21JT2)
- Salmonella agona (strain SL483): lexA (B5F1Q6)
- Salmonella arizonae (strain ATCC BAA-731 / CDC346-86 / RSK2980): lexA (A9MGP6)
- Salmonella choleraesuis (strain SC-B67): lexA (Q57GZ0)
- Salmonella dublin (strain CT_02021853): lexA (B5FQR1)
- Salmonella enteritidis PT4 (strain P125109): lexA (B5QZ62)
- Salmonella gallinarum (strain 287/91 / NCTC 13346): lexA (B5R7T6)
- Salmonella heidelberg (strain SL476): lexA (B4TDM0)
- Salmonella newport (strain SL254): lexA (B4T1T2)
- Salmonella paratyphi A (strain AKU_12601): lexA (B5BJW0)
- Salmonella paratyphi A (strain ATCC 9150 / SARB42): lexA (Q5PL14)
- Salmonella paratyphi B (strain ATCC BAA-1250 / SPB7): lexA (A9N1L6)
- Salmonella paratyphi C (strain RKS4594): lexA (C0Q514)
- Salmonella schwarzengrund (strain CVM19633): lexA (B4TQQ5)
- Salmonella typhi: lexA (P0A274)
- Salmonella typhimurium (strain LT2 / SGSC1412 / ATCC 700720): lexA (P0A273)
- Serratia proteamaculans (strain 568): lexA (A8GKB4)
- Shewanella amazonensis (strain ATCC BAA-1098 / SB2B): lexA (A1SBC7)
- Shewanella baltica (strain OS155 / ATCC BAA-1091): lexA (A3CYX7)
- Shewanella baltica (strain OS185): lexA (A6WU05)
- Shewanella baltica (strain OS195): lexA (A9KUW8)
- Shewanella baltica (strain OS223): lexA (B8ECL9)
- Shewanella denitrificans (strain OS217 / ATCC BAA-1090 / DSM 15013): lexA (Q12ID6)
- Shewanella frigidimarina (strain NCIMB 400): lexA (Q089E2)
- Shewanella halifaxensis (strain HAW-EB4): lexA (B0TNT3)
- Shewanella loihica (strain ATCC BAA-1088 / PV-4): lexA (A3Q951)
- Shewanella oneidensis (strain ATCC 700550 / JCM 31522 / CIP 106686 / LMG 19005 / NCIMB 14063 / MR-1): lexA (Q8E8Q8)
- Shewanella pealeana (strain ATCC 700345 / ANG-SQ1): lexA (A8H9S0)
- Shewanella piezotolerans (strain WP3 / JCM 13877): lexA (B8CUX0)
- Shewanella putrefaciens (strain CN-32 / ATCC BAA-453): lexA (A4YC04)
- Shewanella sediminis (strain HAW-EB3): lexA (A8FPP0)
- Shewanella sp. (strain ANA-3): lexA (A0L2D8)
- Shewanella sp. (strain MR-4): lexA (Q0HDL5)
- Shewanella sp. (strain MR-7): lexA (Q0HPW6)
- Shewanella sp. (strain W3-18-1): lexA (A1RE93)
- Shewanella woodyi (strain ATCC 51908 / MS32): lexA (B1KM68)
- Shigella boydii serotype 18 (strain CDC 3083-94 / BS512): lexA (B2TX73)
- Shigella boydii serotype 4 (strain Sb227): lexA (Q31TV1)
- Shigella dysenteriae serotype 1 (strain Sd197): lexA (Q327V0)
- Shigella flexneri: lexA (P0A7C5)
- Shigella flexneri serotype 5b (strain 8401): lexA (Q0SXR0)
- Shigella sonnei (strain Ss046): lexA (Q3YUU1)
- Shouchella clausii (strain KSM-K16) (Alkalihalobacillus clausii): lexA (Q5WG03)
- Sinorhizobium medicae (strain WSM419) (Ensifer medicae): lexA (A6U971)
- Sodalis glossinidius (strain morsitans): lexA (Q2NR09)
- Sorangium cellulosum (strain So ce56) (Polyangium cellulosum (strain So ce56)): lexA (A9F881)
- Sphingopyxis alaskensis (strain DSM 13593 / LMG 18877 / RB2256) (Sphingomonas alaskensis): lexA (Q1GUX2)
- Staphylococcus aureus (strain COL): lexA (Q9L4P1)
- Staphylococcus aureus (strain MRSA252): lexA (Q6GH67)
- Staphylococcus aureus (strain MSSA476): lexA (Q6G9L9)
- Staphylococcus aureus (strain MW2): lexA (Q93SM0)
- Staphylococcus aureus (strain Mu3 / ATCC 700698): lexA (A7X1Z4)
- Staphylococcus aureus (strain Mu50 / ATCC 700699): lexA (P65819)
- Staphylococcus aureus (strain N315): lexA (P65820)
- Staphylococcus aureus (strain NCTC 8325 / PS 47): lexA (Q2FYU1)
- Staphylococcus aureus (strain Newman): lexA (A6QGP1)
- Staphylococcus aureus (strain USA300): lexA (Q2FH94)
- Staphylococcus aureus (strain bovine RF122 / ET3-1): lexA (Q2YXS8)
- Staphylococcus carnosus (strain TM300): lexA (B9DP69)
- Staphylococcus epidermidis (strain ATCC 35984 / DSM 28319 / BCRC 17069 / CCUG 31568 / BM 3577 / RP62A): lexA (Q5HPK2)
- Staphylococcus haemolyticus (strain JCSC1435): lexA (Q4L648)
- Staphylococcus saprophyticus subsp. saprophyticus (strain ATCC 15305 / DSM 20229 / NCIMB 8711 / NCTC 7292 / S-41): lexA (Q49XD4)
- Stenotrophomonas maltophilia (strain R551-3): lexA (B4SRA9)
- Streptomyces avermitilis (strain ATCC 31267 / DSM 46492 / JCM 5070 / NBRC 14893 / NCIMB 12804 / NRRL 8165 / MA-4680): lexA (Q82KE0)
- Streptomyces clavuligerus: lexA (O86847)
- Streptomyces coelicolor (strain ATCC BAA-471 / A3(2) / M145): lexA (O69979)
- Symbiobacterium thermophilum (strain DSM 24528 / JCM 14929 / IAM 14863 / T): lexA (Q67NM2)
- Syntrophobacter fumaroxidans (strain DSM 10017 / MPOB): lexA (A0LGS1)
- Syntrophomonas wolfei subsp. wolfei (strain DSM 2245B / Goettingen): lexA (Q0AY82)
- Syntrophotalea carbinolica (strain DSM 2380 / NBRC 103641 / GraBd1) (Pelobacter carbinolicus): lexA (Q3A3S5)
- Teredinibacter turnerae (strain ATCC 39867 / T7901): lexA (C5BIH2)
- Thermobifida fusca (strain YX): lexA (Q47MY4)
- Thermosipho africanus (strain TCF52B): lexA (B7IDD1)
- Thermosipho melanesiensis (strain DSM 12029 / CIP 104789 / BI429): lexA (A6LM87)
- Thermotoga maritima (strain ATCC 43589 / DSM 3109 / JCM 10099 / NBRC 100826 / MSB8): lexA (O33927)
- Thermotoga neapolitana: lexA (O86948)
- Thermotoga neapolitana (strain ATCC 49049 / DSM 4359 / NBRC 107923 / NS-E): lexA (B9K9N0)
- Thermotoga petrophila (strain ATCC BAA-488 / DSM 13995 / JCM 10881 / RKU-1): lexA (A5IN94)
- Thermotoga sp. (strain RQ2): lexA (B1L838)
- Thiobacillus denitrificans (strain ATCC 25259 / T1): lexA (Q3SIT9)
- Tolumonas auensis (strain DSM 9187 / NBRC 110442 / TA 4): lexA (C4L7X7)
- Variovorax paradoxus (strain S110): lexA (C5CKV7)
- Verminephrobacter eiseniae (strain EF01-2): lexA (A1WSJ3)
- Verrucomicrobium spinosum (strain ATCC 43997 / DSM 4136 / JCM 18804 / IFAM 1439): lexA (P0DOW5)
- Vibrio atlanticus (strain LGP32) (Vibrio splendidus (strain Mel32)): lexA (B7VM94)
- Vibrio campbellii (strain ATCC BAA-1116): lexA (A7N0W6)
- Vibrio cholerae serotype O1 (strain ATCC 39315 / El Tor Inaba N16961): lexA (Q9KVP9)
- Vibrio cholerae serotype O1 (strain ATCC 39541 / Classical Ogawa 395 / O395): lexA (A5F4F6)
- Vibrio cholerae serotype O1 (strain M66-2): lexA (C3LPT4)
- Vibrio parahaemolyticus serotype O3:K6 (strain RIMD 2210633): lexA (Q87KN2)
- Vibrio vulnificus (strain CMCP6): lexA (Q8DD47)
- Vibrio vulnificus (strain YJ016): lexA (Q7MQ85)
- Xanthobacter versatilis: lexA (A7INJ8)
- Xanthomonas campestris: lexA (Q93MQ9)
- Xanthomonas campestris pv. campestris (strain ATCC 33913 / DSM 3586 / NCPPB 528 / LMG 568 / P 25): lexA1 (Q8PBM1), lexA2 (Q8P9X2)
- Xanthomonas citri (Xanthomonas campestris pv. citri): lexA (P60512)
- Xanthomonas citri pv. citri (strain 306): lexA1 (Q8PN77), lexA2 (P60511)
- Xanthomonas oryzae pv. oryzae (strain KACC10331 / KXO85): lexA1 (Q5GX75), lexA2 (Q5GYM5)
- Xylella fastidiosa (strain 9a5c): lexA (Q9PH24)
- Xylella fastidiosa (strain M12): lexA (B0U1K7)
- Xylella fastidiosa (strain M23): lexA (B2I679)
- Xylella fastidiosa (strain Temecula1 / ATCC 700964): lexA (Q87F45)
- Yersinia enterocolitica serotype O:8 / biotype 1B (strain NCTC 13174 / 8081): lexA (A1JRT9)
- Yersinia pestis: lexA (Q8ZJ16)
- Yersinia pestis (strain Pestoides F): lexA (A4TRU5)
- Yersinia pestis bv. Antiqua (strain Angola): lexA (A9R273)
- Yersinia pestis bv. Antiqua (strain Antiqua): lexA (Q1C0U1)
- Yersinia pestis bv. Antiqua (strain Nepal516): lexA (Q1CE98)
- Yersinia pseudotuberculosis serotype I (strain IP32953): lexA (Q66FG7)
- Yersinia pseudotuberculosis serotype IB (strain PB1/+): lexA (B2K1U7)
- Yersinia pseudotuberculosis serotype O:1b (strain IP 31758): lexA (A7FN96)
- Yersinia pseudotuberculosis serotype O:3 (strain YPIII): lexA (B1JNE3)
- Zymomonas mobilis subsp. mobilis (strain ATCC 31821 / ZM4 / CP4): lexA (Q5NR31)
